Metabolic pathways (part 15 of 19)
Source: KEGG, through Pathway Commons. Organism: Homo sapiens.
Pathway Commons derived these pairs by rule from the database's reactions. Any PMIDs belong to those reactions, and may not test the pair.

Network:
- (3S)-3-Hydroxyadipyl-CoA is used to produce 3-oxoadipyl-CoA, 5-Carboxy-2-pentenoyl-CoA.
- 11,14,15-trihydroxy-(5Z,8Z,12E)-icosatrienoic acid is used to produce 11H-14,15-EETA.
- 11H-14,15-EETA is used to produce 11,14,15-trihydroxy-(5Z,8Z,12E)-icosatrienoic acid.
- 14,15-EET is used to produce arachidonic acid; (5Z,8Z,11Z)-14,15-dihydroxyicosatrienoic acid [PMID 12468260, 15096040].
- 15H-11,12-EETA is used to produce 11,12,15-THETA, 15(S)-HPETE.
- 5,6-EET is used to produce arachidonic acid; 5,6-DHET [PMID 12468260, 15096040].
- 8,9-EET is used to produce arachidonic acid; (5Z,11Z,14Z)-8,9-dihydroxyicosatrienoic acid [PMID 12468260, 15096040].
- fatty acid is used to produce 1,2-diacyl-sn-glycerol, 1-monoglyceride, Ceramide, N-acylphytosphingosine, triglyceride.
- monocarboxylic acid anion is used to produce 1-(alk-1-enyl)-2-acyl-sn-glycero-3-phosphoethanolamine, 2-acyl-1-alkyl-sn-glycero-3-phosphocholine.
- 1-monoglyceride is used to produce 1,2-diacyl-sn-glycerol, 1-acyl-sn-glycerol 3-phosphate, fatty acid, glycerol.
- 2-oxo monocarboxylic acid is used to produce 2-Oxo-5-aminovalerate, D-alpha-amino acid.
- alpha-Neup5NAc-(2->3)-beta-D-Galp-(1->4)-beta-D-GlcpNAc-(1->3)-beta-D-Galp-(1->4)-beta-D-Glcp-(1<->1')-Cer is used to produce GDP; alpha-Neu5Ac-(2->3)-beta-D-Gal (1->4)-[alpha-L-Fuc-(1->3)]-beta-D-GlcNAc-(1->3)-beta-D-Gal-(1->4)-beta-D-Glc-(1<->1')-Cer [PMID 10386598].
- 2-acyl-1-alkyl-sn-glycero-3-phosphocholine is used to produce 1-alkyl-sn-glycero-3-phosphocholine, acyl-CoA, monocarboxylic acid anion.
- 1-alkyl-2-acyl-sn-glycero-3-phosphoethanolamine is used to produce 1-alkyl-2-acyl-sn-glycerol, CDP-ethanolamine.
- but-2-enoyl-CoA is used to produce FAD, butyryl-CoA.
- 1-(3-sn-phosphatidyl)-sn-glycerol 3-phosphate is used to produce CDP-diacylglycerol, sn-glycerol 3-phosphate.
- sphingosine 1-phosphate is used to produce ATP, Hexadecenal; sphingosine [PMID 12531554, 12815058, 16520486, 16584625, 16996023]; O-phosphoethanolamine [PMID 14570870].
- (25R)-3alpha,7alpha,12alpha-trihydroxy-5beta-cholestan-26-oyl-CoA is used to produce (25S)-3alpha,7alpha,12alpha-Trihydroxy-5beta-cholestan-26-oyl-CoA, 3alpha,7alpha,12alpha-trihydroxy-5beta-cholestan-26-oic acid, ATP, coenzyme A.
- 5-phospho-beta-D-ribosylamine is used to produce N(1)-(5-phospho-D-ribosyl)glycinamide.
- leucyl group is used to produce leucocyanidin, sulfuric acid.
- L-cysteinylglycine is used to produce L-cysteine, glycine [PMID 6126478, 12675513]; glutathione.
- D-glucopyranose 6-phosphate is used to produce 1D-myo-inositol 3-phosphate [PMID 15024000].
- (3,4-dihydroxyphenyl)acetic acid is used to produce 3,4-dihydroxyphenylacetaldehyde.
- (S)-lactic acid is used to produce (S)-malic acid, ferrocytochrome c, pyruvic acid.
- decanoyl-[acyl-carrier protein] is used to produce trans-Dec-2-enoyl-[acp] [PMID 7567999]; 3-Oxododecanoyl-[acp], holo-[acyl-carrier protein] [PMID 4452359, 6137188, 7567999, 7834997, 8962082, 11750882].
- homogentisic acid is used to produce 4-maleylacetoacetic acid.
- phosphoenolpyruvic acid is used to produce 2-phospho-D-glyceric acid, ATP, dATP, nucleoside 5'-triphoshate, oxaloacetic acid, pyruvic acid.
- 1,10-phenanthroline is used to produce N-acetyl-beta-D-glucosaminyl-(1->3)-N-acetyl-D-galactosaminyl group, Protein serine, UDP, UDP-N-acetylgalactosamine.
- (R)-pantothenic acid is used to produce (R)-4'-phosphopantothenic acid.
- 4-maleylacetoacetic acid is used to produce 4-fumarylacetoacetic acid.
- D-erythrose 4-phosphate is used to produce D-Fructose 6-phosphate, D-glyceraldehyde 3-phosphate, beta-D-fructofuranose 6-phosphate, sedoheptulose 1,7-bisphosphate, sedoheptulose 7-phosphate.
- 4-methyl-2-oxopentanoic acid is used to produce 2-oxoglutaric acid, 3-Methyl-1-hydroxybutyl-ThPP, L-leucine, [Dihydrolipoyllysine-residue (2-methylpropanoyl)transferase] S-(3-methylbutanoyl)dihydrolipoyllysine.
- 2-methyl-1-hydroxypropylthiamine diphosphate is used to produce [Dihydrolipoyllysine-residue (2-methylpropanoyl)transferase] S-(2-methylpropanoyl)dihydrolipoyllysine, thiamine(1+) diphosphate.
- 2-trans,6-trans,10-trans-geranylgeranyl diphosphate is used to produce 2-trans,6-trans-farnesyl diphosphate, isopentenyl diphosphate.
- 6-phospho-D-gluconic acid is used to produce 6-O-phosphono-D-glucono-1,5-lactone, D-ribulose 5-phosphate.
- (5-hydroxyindol-3-yl)acetaldehyde is used to produce hydrogen peroxide [PMID 11306106]; (5-hydroxyindol-3-yl)acetic acid [PMID 8155713, 8605195, 8778744, 11306106, 17010132].
- myristoyl-[acyl-carrier protein] is used to produce trans-Tetradec-2-enoyl-[acp] [PMID 7567999]; 3-oxopalmitoyl-[acyl-carrier protein] [PMID 4452359, 6137188, 7567999, 7834997, 8962082, 11750882]; holo-[acyl-carrier protein] [PMID 4452359, 6137188, 7567999, 7834997, 8962082, 9159116 and 1 more].
- beta-D-GalNAc-(1->4)-[alpha-Neu5Ac-(2->3)]-beta-D-Gal-(1->4)-beta-D-Glc-(1<->1')-Cer is used to produce N-Acetyl-D-galactosamine, UDP, UDP-N-acetylgalactosamine, alpha-N-acetylneuraminosyl-(2->3)-[beta-D-galactosyl-(1->3)-N-acetyl-beta-D-galactosaminyl-(1->4)]-beta-D-galactosyl-(1->4)-beta-D-glucosyl-(1<->1')-N-acylsphingosine, alpha-N-acetylneuraminyl-(2->3)-beta-D-galactosyl-(1->4)-beta-D-glucosyl-(1<->1')-ceramide.
- 1-alkyl-2-acyl-sn-glycerol is used to produce 1-alkyl 2-acylglycerol 3-phosphate, 1-alkyl-2-acyl-sn-glycero-3-phosphoethanolamine, CMP.
- ergosta-5,7,24(28)-trien-3beta-ol is used to produce 24-methylenecholesterol, Episterol.
- 6-(alpha-D-glucosaminyl)-O-acyl-1-phosphatidyl-1D-myo-inositol is used to produce 6-(alpha-D-glucosaminyl)-1-phosphatidyl-1D-myo-inositol, 6-O-[alpha-D-mannosyl-(1->4)-alpha-D-glucosaminyl]-O-acyl-1-phosphatidyl-1D-myo-inositol, dolichyl phosphate, palmitoyl-CoA.
- 6-O-[alpha-D-mannosyl-(1->4)-alpha-D-glucosaminyl]-O-acyl-1-phosphatidyl-1D-myo-inositol is used to produce 6-(alpha-D-glucosaminyl)-O-acyl-1-phosphatidyl-1D-myo-inositol, 6-O-\{2-O-[(2-aminoethyl)phosphoryl]-alpha-D-mannosyl-(1->4)-alpha-D-glucosaminyl\}-O-acyl-1-phosphatidyl-1D-myo-inositol, diglyceride, dolichyl D-mannosyl phosphate.
- 6-O-\{2-O-[(2-aminoethyl)phosphoryl]-alpha-D-mannosyl-(1->4)-alpha-D-glucosaminyl\}-O-acyl-1-phosphatidyl-1D-myo-inositol is used to produce 6-O-[alpha-D-mannosyl-(1->4)-alpha-D-glucosaminyl]-O-acyl-1-phosphatidyl-1D-myo-inositol, phosphatidylethanolamine.
- 6-O-\{alpha-D-mannosyl-(1->2)-alpha-D-mannosyl-(1->6)-2-O-[(2-aminoethyl)phosphoryl]-alpha-D-mannosyl-(1->4)-alpha-D-glucosaminyl\}-O-acyl-1-phosphatidyl-1D-myo-inositol is used to produce 6-[6-(2-aminoethylphosphoryl)-alpha-mannosyl-(1->6)-2-(2-aminoethylphosphoryl)-alpha-mannosyl-(1->6)-alpha-2-(2-aminoethylphosphoryl)mannosyl-(1->4)-alpha-glucosaminyl]-O-acyl-1-phosphatidyl-1D-myo-inositol, diglyceride.
- 6-[6-(2-aminoethylphosphoryl)-alpha-mannosyl-(1->6)-2-(2-aminoethylphosphoryl)-alpha-mannosyl-(1->6)-alpha-2-(2-aminoethylphosphoryl)mannosyl-(1->4)-alpha-glucosaminyl]-O-acyl-1-phosphatidyl-1D-myo-inositol is used to produce 6-O-\{alpha-D-mannosyl-(1->2)-alpha-D-mannosyl-(1->6)-2-O-[(2-aminoethyl)phosphoryl]-alpha-D-mannosyl-(1->4)-alpha-D-glucosaminyl\}-O-acyl-1-phosphatidyl-1D-myo-inositol, phosphatidylethanolamine.
- 1,4-bis(2-ethylhexyl) sulfosuccinate is used to produce CMP-N-acetyl-beta-neuraminic acid, alpha-N-acetylneuraminyl-(2->3)-beta-D-galactosyl-(1->3)-N-acetyl-alpha-D-galactosaminyl group.
- alpha-D-Man-(1->3)-[alpha-D-Man-(1->6)]-beta-D-Man-(1->4)-beta-D-GlcNAc-(1->4)-2-alpha-D-GlcNAc(PP-Dol) is used to produce GDP-alpha-D-mannose, alpha-D-mannosyl-beta-D-mannosyldiacetylchitobiosyldiphosphodolichol, zinc protoporphyrin.
- lipoyl-AMP is used to produce Protein N6-(lipoyl)lysine, adenosine 5'-monophosphate.
- palmitoyl-[acyl-carrier protein] is used to produce trans-Hexadec-2-enoyl-[acp] [PMID 7567999]; hexadecanoic acid [PMID 9159116]; holo-[acyl-carrier protein] [PMID 4452359, 6137188, 7567999, 7834997, 8962082, 9159116 and 1 more].
- Hexanoyl-[acp] is used to produce trans-Hex-2-enoyl-[acp] [PMID 7567999]; 3-Oxooctanoyl-[acp], holo-[acyl-carrier protein] [PMID 4452359, 6137188, 7567999, 7834997, 8962082, 11750882].
- Each of Holo-Lys2, L-2-Aminoadipate adenylate is used to produce adenosine 5'-monophosphate, alpha-Aminoadipoyl-S-acyl enzyme.
- N-\{alpha-Glc-(1->3)-alpha-Man-(1->2)-alpha-Man-(1->2)-alpha-Man-(1->3)-[alpha-Man-(1->2)-alpha-Man-(1->3)-[alpha-Man-(1->2)-alpha-Man-(1->6)]-alpha-Man-(1->6)]-beta-Man-(1->4)-beta-GlcNAc-(1->4)-beta-GlcNAc\}-L-Asn residue is used to produce 13,14-dihydro-15-oxo-prostaglandin E2, Glucose, N-\{alpha-Glc-(1->3)-alpha-Glc-(1->3)-alpha-Man-(1->2)-alpha-Man-(1->2)-alpha-Man-(1->3)-[alpha-Man-(1->2)-alpha-Man-(1->3)-[alpha-Man-(1->2)-alpha-Man-(1->6)]-alpha-Man-(1->6)]-beta-Man-(1->4)-beta-GlcNAc-(1->4)-beta-GlcNAc\}-L-Asn residue.
- N-\{alpha-Glc-(1->3)-alpha-Glc-(1->3)-alpha-Man-(1->2)-alpha-Man-(1->2)-alpha-Man-(1->3)-[alpha-Man-(1->2)-alpha-Man-(1->3)-[alpha-Man-(1->2)-alpha-Man-(1->6)]-alpha-Man-(1->6)]-beta-Man-(1->4)-beta-GlcNAc-(1->4)-beta-GlcNAc\}-L-Asn residue is used to produce (2,3,3-trimethyl-5-oxocyclopent-3-enyl)acetyl-CoA, Glucose, N-\{alpha-Glc-(1->3)-alpha-Man-(1->2)-alpha-Man-(1->2)-alpha-Man-(1->3)-[alpha-Man-(1->2)-alpha-Man-(1->3)-[alpha-Man-(1->2)-alpha-Man-(1->6)]-alpha-Man-(1->6)]-beta-Man-(1->4)-beta-GlcNAc-(1->4)-beta-GlcNAc\}-L-Asn residue.
- N-\{alpha-Man-(1->3)-[alpha-Man-(1->3)-[alpha-Man-(1->6)]-alpha-Man-(1->6)]-beta-Man-(1->4)-beta-GlcNAc-(1->4)-beta-GlcNac\}-L-Asn residue is used to produce 13,14-dihydro-15-oxo-prostaglandin E2, UDP; N(4)-\{beta-D-GlcNAc-(1->2)-alpha-D-Man-(1->3)-[alpha-D-Man-(1->3)-[alpha-D-Man-(1->6)]-alpha-D-Man-(1->6)]-beta-D-Man-(1->4)-beta-D-GlcNAc-(1->4)-beta-D-GlcNAc\}-Asn residue [PMID 1702225, 1827260].
- Each of precursor Z hydrate, Sulfur donor is used to produce molybdopterin.
- N(4)-\{beta-D-GlcNAc-(1->2)-alpha-D-Man-(1->3)-[alpha-D-Man-(1->6)]-beta-D-Man-(1->4)-beta-D-GlcNAc-(1->4)-beta-D-GlcNAc\}-Asn residue is used to produce G00015, N(4)-\{beta-D-GlcNAc-(1->2)-alpha-D-Man-(1->3)-[alpha-D-Man-(1->3)-[alpha-D-Man-(1->6)]-alpha-D-Man-(1->6)]-beta-D-Man-(1->4)-beta-D-GlcNAc-(1->4)-beta-D-GlcNAc\}-Asn residue, N(4)-\{beta-D-GlcNAc-(1->2)-alpha-D-Man-(1->3)-[beta-D-GlcNAc-(1->2)-alpha-D-Man-(1->6)]-beta-D-Man-(1->4)-beta-D-GlcNAcl-(1->4)-beta-D-GlcNAc\}-Asn residue, UDP.
- N(4)-\{beta-D-GlcNAc-(1->2)-alpha-D-Man-(1->3)-[alpha-D-Man-(1->3)-[alpha-D-Man-(1->6)]-alpha-D-Man-(1->6)]-beta-D-Man-(1->4)-beta-D-GlcNAc-(1->4)-beta-D-GlcNAc\}-Asn residue is used to produce Mannose, N-\{alpha-Man-(1->3)-[alpha-Man-(1->3)-[alpha-Man-(1->6)]-alpha-Man-(1->6)]-beta-Man-(1->4)-beta-GlcNAc-(1->4)-beta-GlcNac\}-L-Asn residue, UDP-N-acetyl-alpha-D-glucosamine; N(4)-\{beta-D-GlcNAc-(1->2)-alpha-D-Man-(1->3)-[alpha-D-Man-(1->6)]-beta-D-Man-(1->4)-beta-D-GlcNAc-(1->4)-beta-D-GlcNAc\}-Asn residue [PMID 8524845, 16754854, 17466984].
- N(4)-\{alpha-D-Manp-(1->2)-alpha-D-Manp-(1->2)-alpha-D-Manp-(1->3)-[alpha-D-Manp-(1->3)-[alpha-D-Manp-(1->2)-alpha-D-Manp-(1->6)]-alpha-D-Manp-(1->6)]-beta-D-Manp-(1->4)-beta-D-GlcpNAc-(1->4)-beta-D-GlcpNAc\}-Asn residue is used to produce 13,14-dihydro-15-oxo-prostaglandin E2.
- beta-D-Gal-(1->4)-beta-D-GlcNAc-(1->3)-beta-D-Gal-(1->4)-beta-D-GlcNAc-(1->3)-beta-D-Gal-(1->4)-beta-D-Glc-(1<->1')-Cer is used to produce UDP, beta-D-Gal-(1->4)-beta-D-GlcNAc-(1->3)-[beta-D-GlcNAc-(1->6)]-beta-D-Gal-(1->4)-beta-D-GlcNAc-(1->3)-beta-D-Gal-(1->4)-beta-D-Glc-(1<->1')-Cer.
- beta-GalNAc-(1->4)-[alpha-Neu5Ac-(2->8)-alpha-Neu5Ac-(2->8)-alpha-Neu5Ac-(2->3)]-beta-Gal-(1->4)-beta-Glc-(1->1')-Cer is used to produce N-acetylneuraminyl-(2->8)-N-acetylneuraminyl-(2->8)-N-acetylneuraminyl-(2->3)-beta-D-galactosyl-(1->4)-beta-D-glucosyl-(1<->1')-N-acylsphingosine, UDP, UDP-N-acetylgalactosamine, beta-Gal-(1->3)-beta-GalNAc-(1->4)-[alpha-Neu5Ac-(2->8)-alpha-Neu5Ac-(2->8)-alpha-Neu5Ac-(2->3)]-beta-Gal-(1->4)-beta-Glc-(1<->1')-Cer.
- beta-D-Galp-(1->3)-beta-D-GalpNAc-(1->3)-alpha-D-Galp-(1->4)-beta-D-Galp-(1->4)-beta-D-Glcp-(1<->1')-Cer is used to produce CMP, Gb4Cer, MSGG, UDP-D-galactose, UDP-alpha-D-galactose, cytidine 5'-monophosphate.
- alpha-D-GalNAc-(1->3)-[alpha-L-Fuc-(1->2)]-beta-D-Gal-(1->3)-beta-D-GlcNAc-(1->3)-beta-D-Gal-(1->4)-beta-D-Glc-(1->1')-Cer is used to produce GDP; alpha-D-GalNAc-(1->3)-[alpha-L-Fuc-(1->2)]-beta-D-Gal-(1->3)-[alpha-L-Fuc-(1->4)]-beta-D-GlcNAc-(1->3)-beta-D-Gal-(1->4)-beta-D-Glc-(1->1')-Cer [PMID 1977660, 12424536, 12493760].
- L-Metanephrine is used to produce 3-methoxy-4-hydroxyphenylglycolaldehyde, hydrogen peroxide, methylamine.
- L-Normetanephrine is used to produce ammonia; 3-methoxy-4-hydroxyphenylglycolaldehyde, hydrogen peroxide [PMID 8920635, 9653080, 15035803].
- beta-D-Galp6S-(1->4)-beta-D-GlcpNAc6S-(1->3)-beta-D-Galp-(1->4)-beta-D-GlcpNAc6S-(1->3)-D-Galp is used to produce sulfuric acid; beta-D-Galp-(1->4)-beta-D-GlcpNAc6S-(1->3)-beta-D-Galp-(1->4)-beta-D-GlcpNAc6S-(1->3)-D-Galp [PMID 1522213, 1794986, 7213753, 9521684, 12888274].
- beta-D-Galp-(1->4)-beta-D-GlcpNAc6S-(1->3)-beta-D-Galp-(1->4)-beta-D-GlcpNAc6S-(1->3)-D-Galp is used to produce D-Galactose; beta-D-GlcpNAc6S-(1->3)-beta-D-Galp-(1->4)-beta-D-GlcpNAc6S-(1->3)-D-Galp [PMID 1907800, 1928092, 5822067].
- beta-D-GlcpNAc6S-(1->3)-beta-D-Galp-(1->4)-beta-D-GlcpNAc6S-(1->3)-D-Galp is used to produce N-Acetyl-D-galactosamine, beta-D-Galp-(1->4)-beta-D-GlcpNAc6S-(1->3)-D-Galp, sulfuric acid; beta-D-GlcpNAc-(1->3)-beta-D-Galp-(1->4)-beta-D-GlcpNAc6S-(1->3)-D-Galp [PMID 1463457, 3196333, 20232353].
- beta-D-GlcpNAc-(1->3)-beta-D-Galp-(1->4)-beta-D-GlcpNAc6S-(1->3)-D-Galp is used to produce N-Acetyl-D-galactosamine; beta-D-Galp-(1->4)-beta-D-GlcpNAc6S-(1->3)-D-Galp [PMID 2971395].
- beta-L-IdopA2S-(1->3)-beta-D-GalpNAc4S-(1->4)-beta-D-GlcpA-(1->3)-beta-D-GalpNAc4S is used to produce leukotriene E4, sulfuric acid.
- beta-D-GalpNAc4S-(1->4)-beta-D-GlcpA-(1->3)-beta-D-GalpNAc4S is used to produce 4-aminobutanal, N-Acetylgalactosamine 4-sulfate, leukotriene F4, sulfuric acid.
- (5Z,8Z,11Z)-14,15-dihydroxyicosatrienoic acid is used to produce 14,15-EET.
- (5Z,8Z,14Z)-11,12-dihydroxyicosatrienoic acid is used to produce 11,12-EET.
- (5Z,11Z,14Z)-8,9-dihydroxyicosatrienoic acid is used to produce 8,9-EET.
- 5,6-DHET is used to produce 5,6-EET.
- p-hydroxyphenyl lignin is used to produce 4-Coumaryl alcohol.
- guaiacyl lignin is used to produce coniferol.
- syringal lignin is used to produce Sinapyl alcohol.
- alpha-D-GlcNAc-(1->4)-beta-D-GlcA-(1->4)-alpha-D-GlcNAc-(1->4)-beta-D-GlcA-(1->3)-beta-D-Gal-(1->3)-beta-D-Gal-(1->4)-beta-D-Xyl-(1->3)-L-Ser is used to produce UDP-N-acetyl-alpha-D-glucosamine, GlcA-GlcNAc-GlcA-Gal-Gal-Xyl-Ser (heparan chain).
- alpha-D-GlcNAc6S-(1->4)-D-GlcA is used to produce alpha-D-GlcNAc-(1->4)-D-GlcA, sulfuric acid.
- beta-D-GlcA-(1->4)-alpha-D-GlcNAc6S-(1->4)-D-GlcA is used to produce D-Glucuronic acid, alpha-D-GlcNAc6S-(1->4)-D-GlcA.
- UDP-alpha-D-galactose is used to produce Gal-Gal-Xyl-Ser (linker glycan), 7-methylguanosine 5'-phosphate(1+), Gal-Xyl-Ser (linker glycan), UDP, UDP-D-galactose, alpha-D-Galp-(1->3)-[alpha-L-Fucp-(1->2)]-beta-D-Galp-(1->3)-beta-D-GlcpNAc-(1->3)-beta-D-Galp-(1->4)-beta-D-Glcp-(1->1')-Cer, alpha-D-Galp-(1->3)-[alpha-L-Fucp-(1->2)]-beta-D-Galp-(1->4)-beta-D-GlcpNAc-(1->3)-beta-D-Galp-(1->4)-beta-D-Glcp-(1->1')-Cer, alpha-D-galactosyl-(1->4)-beta-D-galactosyl-(1->4)-beta-D-glucosylceramide, alpha-N-acetylneuraminosyl-(2->3)-[beta-D-galactosyl-(1->3)-N-acetyl-beta-D-galactosaminyl-(1->4)]-beta-D-galactosyl-(1->4)-beta-D-glucosyl-(1<->1')-N-acylsphingosine, beta-D-Gal-(1->3)-beta-D-GalNAc-(1->4)-[alpha-Neu5Ac-(2->8)-alpha-Neu5Ac-(2->3)]-beta-D-Gal-(1->4)-beta-D-Glc-(1<->1')-Cer, beta-D-Gal-(1->3)-beta-D-GalNAc-(1->4)-beta-D-Gal-(1->4)-beta-D-Glc-(1<->1')-Cer, beta-D-Gal-(1->3)-beta-D-GlcNAc-(1->3)-beta-D-Gal-(1->4)-beta-D-Glc-(1<->1')-Cer, beta-D-Gal-(1->4)-beta-D-GlcNAc-(1->3)-beta-D-Gal-(1->4)-beta-D-GlcNAc-(1->3)-beta-D-Gal-(1->4)-beta-D-Glc-(1<->1')-Cer, beta-D-Galp-(1->3)-beta-D-GalpNAc-(1->3)-alpha-D-Galp-(1->4)-beta-D-Galp-(1->4)-beta-D-Glcp-(1<->1')-Cer, beta-D-galactosyl-(1->4)-N-acetyl-beta-D-glucosaminyl-(1->3)-beta-D-galactosyl-(1->4)-beta-D-glucosylceramide, beta-Gal-(1->3)-beta-GalNAc-(1->4)-[alpha-Neu5Ac-(2->8)-alpha-Neu5Ac-(2->8)-alpha-Neu5Ac-(2->3)]-beta-Gal-(1->4)-beta-Glc-(1<->1')-Cer.
- 4-acetamidobutanal is used to produce 4-Acetamidobutanoate, N-acetylputrescine.
- 5-(N,N-hexamethylene)amiloride is used to produce 3-Oxotetradecanoyl-[acp], trans-Tetradec-2-enoyl-[acp].
- octanoyl-[acyl-carrier protein] is used to produce 3-Oxodecanoyl-[acp], holo-[acyl-carrier protein] [PMID 4452359, 6137188, 7567999, 7834997, 8962082, 11750882].
- 16alpha-hydroxyestrone is used to produce estriol.
- alpha-N-Acetyl-D-glucosaminyl-(1->4)-beta-D-glucuronosyl-(1->3)-beta-D-galactosyl-(1->3)-beta-D-galactosyl-(1->4)-beta-D-xylosylproteoglycan is used to produce UDP, GlcA-GlcNAc-GlcA-Gal-Gal-Xyl-Ser (heparan chain).
- 4alpha-Methylfecosterol is used to produce 24-methylidenelophenol, 4alpha-methyl-5alpha-ergosta-8,14,24(28)-trien-3beta-ol.
- Enzyme N6-(lipoyl)lysine is used to produce Enzyme N6-(dihydrolipoyl)lysine, [Dihydrolipoyllysine-residue (2-methylpropanoyl)transferase] S-(2-methylbutanoyl)dihydrolipoyllysine, [Dihydrolipoyllysine-residue (2-methylpropanoyl)transferase] S-(2-methylpropanoyl)dihydrolipoyllysine, [Dihydrolipoyllysine-residue (2-methylpropanoyl)transferase] S-(3-methylbutanoyl)dihydrolipoyllysine, [Dihydrolipoyllysine-residue succinyltransferase] S-succinyldihydrolipoyllysine, thiamine(1+) diphosphate.
- Enzyme N6-(dihydrolipoyl)lysine is used to produce Enzyme N6-(lipoyl)lysine, [Dihydrolipoyllysine-residue succinyltransferase] S-succinyldihydrolipoyllysine, coenzyme A.
- 3-Methyl-1-hydroxybutyl-ThPP is used to produce [Dihydrolipoyllysine-residue (2-methylpropanoyl)transferase] S-(3-methylbutanoyl)dihydrolipoyllysine, thiamine(1+) diphosphate.
- [Dihydrolipoyllysine-residue (2-methylpropanoyl)transferase] S-(3-methylbutanoyl)dihydrolipoyllysine is used to produce 4-methyl-2-oxopentanoic acid, Enzyme N6-(lipoyl)lysine.
- [Dihydrolipoyllysine-residue (2-methylpropanoyl)transferase] S-(2-methylpropanoyl)dihydrolipoyllysine is used to produce 3-methyl-2-oxobutanoic acid, Enzyme N6-(lipoyl)lysine.
- 2-Methyl-1-hydroxybutyl-ThPP is used to produce [Dihydrolipoyllysine-residue (2-methylpropanoyl)transferase] S-(2-methylbutanoyl)dihydrolipoyllysine, thiamine(1+) diphosphate.
- [Dihydrolipoyllysine-residue (2-methylpropanoyl)transferase] S-(2-methylbutanoyl)dihydrolipoyllysine is used to produce (S)-3-methyl-2-oxovaleric acid, Enzyme N6-(lipoyl)lysine.
- Protein N6-(lipoyl)lysine is used to produce Lipoyl-[acp], apoprotein, lipoyl-AMP.
- Lipoyl-[acp] is used to produce Protein N6-(lipoyl)lysine, holo-[acyl-carrier protein].
- [Dihydrolipoyllysine-residue succinyltransferase] S-succinyldihydrolipoyllysine is used to produce 2-oxoglutaric acid, Enzyme N6-(dihydrolipoyl)lysine, Enzyme N6-(lipoyl)lysine, succinyl-CoA.
- OPC8-CoA is used to produce trans-2-Enoyl-OPC8-CoA.
- trans-2-Enoyl-OPC8-CoA is used to produce FAD, OPC8-CoA.
- trans-2-Enoyl-OPC6-CoA is used to produce (9S,13S)-1a,1b-dinor-10,11-dihydro-12-oxo-15-phytoenoyl-CoA, FAD.
- OPC4-CoA is used to produce trans-2-Enoyl-OPC4-CoA.
- trans-2-Enoyl-OPC4-CoA is used to produce FAD, OPC4-CoA.
- cis-3-Chloroallyl aldehyde is used to produce Cis-3-chloroacrylic-acid, cis-3-chloroprop-2-en-1-ol.
- 4-Fluoromuconolactone is used to produce hydrogen fluoride, maleylacetic acid.
- (25S)-3alpha,7alpha,12alpha-Trihydroxy-5beta-cholestan-26-oyl-CoA is used to produce (25R)-3alpha,7alpha,12alpha-trihydroxy-5beta-cholestan-26-oyl-CoA, 3alpha,7alpha,12alpha-trihydroxy-5beta-cholest-24-en-26-oyl-CoA, hydrogen donor.
- (25R)-3alpha,7alpha-Dihydroxy-5beta-cholestanoyl-CoA is used to produce (25S)-3alpha,7alpha-Dihydroxy-5beta-cholestanoyl-CoA, 3alpha,7alpha-dihydroxy-5beta-cholestan-26-oic acid, ATP, coenzyme A.
- (25S)-3alpha,7alpha-Dihydroxy-5beta-cholestanoyl-CoA is used to produce (25R)-3alpha,7alpha-Dihydroxy-5beta-cholestanoyl-CoA, 3alpha,7alpha-dihydroxy-5beta-cholest-24-enoyl-CoA, hydrogen donor.
- Cytochrome cL is used to produce Reduced cytochrome cL, acetaldehyde, formaldehyde.
- Reduced cytochrome cL is used to produce Cytochrome cL, ethanol, methanol.
- Protein serine is used to produce 1,10-phenanthroline, UDP, beta-D-xylose.
- alpha-Neu5Ac-(2->8)-alpha-Neu5Ac-(2->3)-beta-Gal-(1->3)-beta-GalNAc-(1->4)-beta-Gal-(1->4)-beta-Glc-(1<->1')-Cer is used to produce CMP-N-acetyl-beta-neuraminic acid, GM1b.
- beta-Gal-(1->3)-beta-GalNAc-(1->4)-[alpha-Neu5Ac-(2->8)-alpha-Neu5Ac-(2->8)-alpha-Neu5Ac-(2->3)]-beta-Gal-(1->4)-beta-Glc-(1<->1')-Cer is used to produce UDP-D-galactose, UDP-alpha-D-galactose, beta-GalNAc-(1->4)-[alpha-Neu5Ac-(2->8)-alpha-Neu5Ac-(2->8)-alpha-Neu5Ac-(2->3)]-beta-Gal-(1->4)-beta-Glc-(1->1')-Cer.
- thiamine(1+) diphosphate is used to produce 2-(1-hydroxyethyl)thiamine diphosphate, 2-Methyl-1-hydroxybutyl-ThPP, 2-methyl-1-hydroxypropylthiamine diphosphate, 3-Methyl-1-hydroxybutyl-ThPP, ATP, Thiamin triphosphate, thiamine(1+) monophosphate.
- thiamine(1+) monophosphate is used to produce thiamine(1+) diphosphate.
- A4GALT controls production of UDP, UDP-D-galactose, UDP-alpha-D-galactose, beta-D-galactosyl-(1->4)-beta-D-glucosyl-(1<->1)-N-acylsphingosine; alpha-D-galactosyl-(1->4)-beta-D-galactosyl-(1->4)-beta-D-glucosylceramide [PMID 10747952, 10748143, 11896312, 12888565].
- AANAT controls production of acetyl-CoA, coenzyme A, serotonin; N-acetylserotonin [PMID 8661026, 10722724].
- AASS controls production of 2-oxoglutaric acid, L-allysine, L-glutamic acid, L-lysine; L-saccharopine [PMID 6434529, 10775527].
- ABAT controls production of 2-oxoglutaric acid, 3-Oxopropanoate, L-alanine, L-glutamic acid, pyruvic acid; beta-alanine [PMID 15304357].
- ABO controls production of UDP, alpha-D-Galp-(1->3)-[alpha-L-Fucp-(1->2)]-beta-D-Galp-(1->4)-beta-D-GlcpNAc-(1->3)-beta-D-Galp-(1->4)-beta-D-Glcp-(1->1')-Cer; alpha-D-Galp-(1->3)-[alpha-L-Fucp-(1->2)]-beta-D-Galp-(1->3)-beta-D-GlcpNAc-(1->3)-beta-D-Galp-(1->4)-beta-D-Glcp-(1->1')-Cer, alpha-GalNAc-(1->3)-[alpha-Fuc-(1->2)]-beta-Gal-(1->3)-alpha-GalNAc-(1->3)-[alpha-Fuc-(1->2)]-beta-Gal-(1->4)-beta-GlcNAc-(1->3)-beta-Gal-(1->4)-beta-Glc-(1->1')-Cer [PMID 2121736, 11421346, 12198488].
- ACAA2 controls production of 3-oxodecanoyl-CoA, 3-oxohexanoyl-CoA, 3-oxolauroyl-CoA, 3-oxooctanoyl-CoA, acetyl-CoA, butyryl-CoA, coenzyme A, decanoyl-CoA, hexanoyl-CoA, octanoyl-CoA.
- ACACA controls production of acetyl-CoA, hydrogencarbonate, malonyl-CoA.
- ACAD8 controls production of hydrogen donor; methacrylyl-CoA [PMID 9889013, 11013134, 12359132, 14752098].
- ACADL controls production of (E)-hexadec-2-enoyl-CoA, 3-methylbut-2-enoyl-CoA, decanoyl-CoA, hexanoyl-CoA, lauroyl-CoA, myristoyl-CoA, octanoyl-CoA, palmitoyl-CoA, trans-dec-2-enoyl-CoA, trans-dodec-2-enoyl-CoA, trans-hex-2-enoyl-CoA, trans-oct-2-enoyl-CoA; FAD [PMID 1047780, 8973539, 9469587, 9819701, 10407780, 11135616 and 1 more]; trans-tetradec-2-enoyl-CoA [PMID 1540149, 13295225].
- ACADM controls production of trans-dec-2-enoyl-CoA, trans-oct-2-enoyl-CoA [PMID 3597357, 13295225]; (E)-hexadec-2-enoyl-CoA, 3-methylbut-2-enoyl-CoA, but-2-enoyl-CoA, butyryl-CoA, decanoyl-CoA, hexanoyl-CoA, hydrogen donor, lauroyl-CoA, myristoyl-CoA, octanoyl-CoA, palmitoyl-CoA, trans-dodec-2-enoyl-CoA, trans-hex-2-enoyl-CoA, trans-tetradec-2-enoyl-CoA; FAD [PMID 1047780, 8973539, 9469587, 9819701, 10407780, 11135616]; methacrylyl-CoA [PMID 11013134].
- ACADS controls production of FAD, but-2-enoyl-CoA, butyryl-CoA, hexanoyl-CoA, hydrogen donor, methacrylyl-CoA, trans-hex-2-enoyl-CoA.
- ACADSB controls production of but-2-enoyl-CoA, butyryl-CoA, hexanoyl-CoA, hydrogen donor, methacrylyl-CoA, trans-hex-2-enoyl-CoA; FAD [PMID 1047780, 8973539, 9469587, 9819701, 10407780, 11135616].
- ACADVL controls production of (E)-hexadec-2-enoyl-CoA, FAD, myristoyl-CoA, palmitoyl-CoA, trans-tetradec-2-enoyl-CoA.
- ACAT1 controls production of 3-oxohexanoyl-CoA, acetyl-CoA, butyryl-CoA, coenzyme A.
- Each of ACO1, ACO2 controls production of citric acid, isocitric acid.
- ACOT2 controls production of coenzyme A, palmitoyl-CoA; hexadecanoic acid [PMID 10092594].
- ACOX1 controls production of 3-methylbut-2-enoyl-CoA, decanoyl-CoA, lauroyl-CoA, myristoyl-CoA, octanoyl-CoA, trans-dec-2-enoyl-CoA, trans-dodec-2-enoyl-CoA, trans-oct-2-enoyl-CoA, trans-tetradec-2-enoyl-CoA; FAD [PMID 1047780, 8973539, 10407780, 11135616, 11356167].
- ACOX2 controls production of (25S)-3alpha,7alpha,12alpha-Trihydroxy-5beta-cholestan-26-oyl-CoA, (25S)-3alpha,7alpha-Dihydroxy-5beta-cholestanoyl-CoA, acceptor; hydrogen donor [PMID 8387517]; 3alpha,7alpha-dihydroxy-5beta-cholest-24-enoyl-CoA [PMID 8387517, 8943006]; 3alpha,7alpha,12alpha-trihydroxy-5beta-cholest-24-en-26-oyl-CoA [PMID 8387517, 8943006, 10709654].
- ACOX3 controls production of (9S,13S)-1a,1b-dinor-10,11-dihydro-12-oxo-15-phytoenoyl-CoA, (E)-hexadec-2-enoyl-CoA, 3-methylbut-2-enoyl-CoA, OPC4-CoA, OPC8-CoA, but-2-enoyl-CoA, butyryl-CoA, decanoyl-CoA, hexanoyl-CoA, lauroyl-CoA, myristoyl-CoA, octanoyl-CoA, palmitoyl-CoA, trans-2-Enoyl-OPC4-CoA, trans-2-Enoyl-OPC6-CoA, trans-2-Enoyl-OPC8-CoA, trans-dec-2-enoyl-CoA, trans-dodec-2-enoyl-CoA, trans-hex-2-enoyl-CoA, trans-oct-2-enoyl-CoA, trans-tetradec-2-enoyl-CoA; FAD [PMID 1047780, 8973539, 10407780, 11135616, 11356167].
- ACSL4 controls production of coenzyme A, hexadecanoic acid, palmitoyl-CoA; adenosine 5'-monophosphate [PMID 9784915, 10479480, 10675551, 11060359, 11356164, 11707336 and 1 more].
- ACSM5 controls production of acetic acid, acetyl-CoA, adenosine 5'-monophosphate, butyric acid, butyryl-CoA, coenzyme A.
- ACSS2 controls production of acetic acid, acetyl-CoA, coenzyme A; adenosine 5'-monophosphate [PMID 10843999, 12623130].
- ACY1 controls production of L-glutamic acid, L-ornithine, N(2)-acetyl-L-ornithine, N-Acetyl-L-glutamate; acetic acid [PMID 12933810].
- ADA controls production of 2'-deoxyadenosine, adenosine, ammonia; inosine [PMID 3182793, 6947796, 12381379, 15016824, 16221767]; 2'-deoxyinosine [PMID 3182793, 6947796, 12381379, 15016824].
- ADH1A controls production of acetaldehyde [PMID 9982, 270680, 427099, 1755855, 1985938, 4504607 and 7 more]; Cytochrome cL, Reduced cytochrome cL, all-trans-retinol, ethanol, ferricytochrome c, ferrocytochrome c; all-trans-retinal [PMID 1889753, 2935875, 3013304, 9228021, 9677409, 10329026 and 2 more].
- ADH1B controls production of acetaldehyde [PMID 9982, 270680, 427099, 1755855, 1985938, 4504607 and 9 more]; Cytochrome cL, Reduced cytochrome cL, all-trans-retinal, all-trans-retinol, ethanol, ferricytochrome c, ferrocytochrome c.
- Each of ADH1C, ADH4 controls production of acetaldehyde [PMID 9982, 270680, 427099, 1755855, 1985938, 4504607 and 8 more]; Cytochrome cL, Reduced cytochrome cL, all-trans-retinol, ethanol, ferricytochrome c, ferrocytochrome c; all-trans-retinal [PMID 1889753, 2935875, 3013304, 9228021, 9677409, 10329026 and 2 more].
- ADH5 controls production of acetaldehyde [PMID 11762128, 12592711]; Cytochrome cL, Reduced cytochrome cL, all-trans-retinal, all-trans-retinol, cis-3-Chloroallyl aldehyde, cis-3-chloroprop-2-en-1-ol, ethanol, ferricytochrome c, ferrocytochrome c, trans-3-Chloroallyl aldehyde, trans-3-chloroprop-2-en-1-ol.
- Each of ADH6, ADH7 controls production of acetaldehyde [PMID 9982, 270680, 427099, 1755855, 1985938, 4504607 and 7 more]; Cytochrome cL, Reduced cytochrome cL, all-trans-retinal, all-trans-retinol, ethanol, ferricytochrome c, ferrocytochrome c.
- Each of ADK, DCK controls production of adenosine, adenosine 5'-monophosphate.
- ADO controls production of cysteamine, hypotaurine.
- Each of ADPGK, GCK controls production of adenosine 5'-monophosphate, alpha-D-glucose, alpha-D-glucose 6-phosphate.
- ADSL controls production of AICA ribonucleotide, SAICAR, fumaric acid.
- AGK controls production of 1-acyl-sn-glycerol 3-phosphate, 1-monoglyceride.
- AGL controls production of Glucose, Maltose, amylose; alpha-D-glucose [PMID 2961257, 9691087].
- AGMAT controls production of urea [PMID 11804860, 11914032, 15028567, 15465778]; agmatine, putrescine.
- AGPS controls production of 1-acylglycerone 3-phosphate, long-chain fatty alcohol; 1-alkylglycerone 3-phosphate [PMID 8186247].
- AGXT controls production of glycine [PMID 1703535, 9038835, 9783918]; 2-oxoglutaric acid, 3-hydroxypyruvic acid, L-aspartic acid, L-glutamic acid, L-serine, ammonia, ferricytochrome c, ferrocytochrome c, glyoxylic acid, hydrogen peroxide, oxaloacetic acid, pyruvic acid; L-alanine [PMID 9783918, 10960483].
- AKR1A1 controls production of acetaldehyde [PMID 11003211, 14576493, 19382904, 19382905]; Cytochrome cL, Reduced cytochrome cL, ethanol, ferricytochrome c, ferrocytochrome c.
- AKR1B1 controls production of D-glucitol [PMID 1420136, 2112546, 8281941, 9823300, 12071861, 14401390 and 4 more]; alpha-D-glucose, arabinose; L-arabinitol [PMID 9823300, 12071861, 12359133, 15234337].
- AKR1B10 controls production of acetyl-CoA, coenzyme A, oxirane.
- AKR1C4 controls production of 5beta-cholestane-3alpha,7alpha,12alpha-triol, 5beta-cholestane-3alpha,7alpha-diol [PMID 11158055, 12543708]; 5beta-pregnane-3,20-dione, 7alpha,12alpha-dihydroxy-5beta-cholestan-3-one, 7alpha-hydroxy-5beta-cholestan-3-one.
- AKR1D1 controls production of 5beta-pregnane-3,20-dione, 7alpha,12alpha-dihydroxycholest-4-en-3-one, acceptor, hydrogen donor, progesterone; 7alpha,12alpha-dihydroxy-5beta-cholestan-3-one [PMID 7508385, 12543708].
- ALAD controls production of 5-aminolevulinic acid, porphobilinogen.
- Each of ALAS1, ALAS2 controls production of coenzyme A, glycine, succinyl-CoA; 5-aminolevulinic acid [PMID 2263504].
- ALDH18A1 controls production of L-gamma-glutamyl phosphate, L-glutamic acid.
- ALDH1A1 controls production of all-trans-retinoic acid [PMID 8493914, 18805086, 23220587, 27793605]; all-trans-retinal, hydrogen peroxide.
- ALDH3A1 controls production of acetaldehyde [PMID 5498429]; (3,4-dihydroxyphenyl)acetic acid, 3,4-dihydroxymandelaldehyde, acetic acid, phenylacetaldehyde, phenylacetic acid, vanillylmandelic acid; 3,4-dihydroxymandelic acid [PMID 10424772, 12616643]; 3,4-dihydroxyphenylacetaldehyde [PMID 2071588, 11306106]; homovanillic acid [PMID 6422947, 9732974].